Arnold2011_Farquhar1980_RuBisCO-CalvinCycle (BioModels BIOMD0000000383)

Organism: Viridiplantae
Publication: PMID 22001849
Annotated as: GO:0019253

This model is from the article:
A quantitative comparison of Calvin–Benson cycle models
Anne Arnold, Zoran Nikoloski Trends in Plant Science 2011 Oct 14. 22001849 ,
Abstract:
The Calvin-Benson cycle (CBC) provides the precursors for biomass synthesis necessary for plant growth. The dynamic behavior and yield of the CBC depend on the environmental conditions and regulation of the cellular state. Accurate quantitative models hold the promise of identifying the key determinants of the tightly regulated CBC function and their effects on the responses in future climates. We provide an integrative analysis of the largest compendium of existing models for photosynthetic processes. Based on the proposed ranking, our framework facilitates the discovery of best-performing models with regard to metabolomics data and of candidates for metabolic engineering.
Note: Model of the Calvin cycle with focus on the RuBisCO reaction by Farquhar et al. (1980, DOI:10.1007/BF00386231 ).
The initial metabolite values are chosen from the data set of Zhu et al. (2007, DOI:10.1104/pp.107.103713 ). A detailed description of all modifications is given in the model described by Arnold and Nikoloski (2011, PMID:22001849 .

Compartments: chloroplast (size 1)

Species
- RuBP: initial 2; fixed; CHEBI:16710
- PGA: initial 2.4; CHEBI:17050
- NADPH: initial 0.21; CHEBI:16474
- CO2: initial 230; fixed; CHEBI:16526. [µbar]
- O2: initial 210; fixed; CHEBI:15379. [mbar]
- NADP: initial 0.29; fixed; CHEBI:25523

Reactions
1. PGA production - v_c: RuBP + CO2 + 2 NADPH => 2 PGA
   modifier: O2 (lowers the rate)
   rate = chloroplast * carboxylation(kc, CO2, Kc, O2, Ko, E, RuBP)
2. PGA production - v_o: RuBP + CO2 + 2 NADPH => 1.5 PGA
   modifier: O2 (raises the rate)
   rate = chloroplast * oxygenation(phi, kc, CO2, Kc, O2, Ko, E, RuBP)
3. PGA consumption: PGA => RuBP
   modifier: NADPH (raises the rate)
   rate = chloroplast * PGA_consumption(PGA, Rp, Nt, kc, E, NADPH)
4. NADPH production: NADP => NADPH
   rate = chloroplast * NADPH_production(j, NADP, Nt)

Rules and equations
- jp = 1 / 2 * (1 - f) * I
- NADP = Nt - NADPH
- phi = 0.21 * O2 / Ko / (CO2 / Kc)
- j = (abs(jp + 467) - abs(jp - 467)) / 2 / 65

Functions
- carboxylation(kc, S2, K, R, KI, E, S1) = (kc * S2 / (S2 + K * (1 + R / KI)) * E + kc * S2 / (S2 + K * (1 + R / KI)) * S1 - abs(kc * S2 / (S2 + K * (1 + R / KI)) * E - kc * S2 / (S2 + K * (1 + R / KI)) * S1)) / 2
- PGA_consumption(S1, Rp, Nt, kc, E, R) = S1 / Rp * R / Nt * kc * E
- NADPH_production(j, S1, Nt) = j / 2 * S1 / Nt
- oxygenation(phi, kc, S2, K, R, KI, E, S1) = phi * (kc * S2 / (S2 + K * (1 + R / KI)) * E + kc * S2 / (S2 + K * (1 + R / KI)) * S1 - abs(kc * S2 / (S2 + K * (1 + R / KI)) * E - kc * S2 / (S2 + K * (1 + R / KI)) * S1)) / 2

Parameters
E = 1.33846; Rp = 3.2; Nt = 0.5; f = 0.23; I = 1000; kc = 2.5; Kc = 460; Ko = 330